Candidate Homo sapiens genes, from OCR of the figure and alias matching: DHX38, GMPR, RB1, FZD3, APC

Caption: Gene-network of not isolated genes selected by Adalnet in the TCGA ovarian dataset. Each node represents a gene and an edge between two nodes means that the two genes belongs to the same pathway. Different colors are used for different pathways. The color of each node represents the p-value of the interaction between the gene and ovarian cancer (Huttenhower et al., ). Genes with p > 0.10 are represented in green.
Paper: Cancer Markers Selection Using Network-Based Cox Regression: A Methodological and Computational Practice. Antonella Iuliano, et al. Front Physiol. 2016;7:208. PMC4911360, F11
Pathway figure: Gene-network of not isolated genes selected by Adalnet in the TCGA ovarian dataset
